Relations of Homo sapiens RPL7L1 in Comparative Toxicogenomics Database, through Pathway Commons

RPL7L1 is affected by Resveratrol [PMID 23557933]; all-trans-retinoic acid [PMID 33167477]; aristolochic acid A [PMID 33212167]; benzo[a]pyrene [PMID 27901495]; bis(2-ethylhexyl) phthalate [PMID 31163220]; butan-1-ol [PMID 29432896]; cadmium atom [PMID 35301059, 37325564]; chloropicrin [PMID 26352163]; crocidolite asbestos [PMID 29523930]; dicrotophos [PMID 28302478]; hydrogen peroxide [PMID 21179406]; ozone [PMID 35430440]; ribonucleotide; trichostatin A [PMID 28542535].